Caption: The fluorinase enzyme of S. cattleya is the first committed step on the biosynthetic pathway to fluoroacetate and 4-fluorothreonine.
Paper: Substrate specificity in enzymatic fluorination. The fluorinase from Streptomyces cattleya accepts 2′-deoxyadenosine substrates. Steven L. Cobb, et al. Org Biomol Chem. ;4(8):1458-1460. PMC3326537, S1
Pathway figure: The fluorinase enzyme of S
